MNXR137901: dTDP-4-amino-4,6-dideoxy-D-glucose ammonia-lyase (dTDP-3-oxo-4,6-dideoxy-D-glucose-forming)

Reaction: dTDP-3-oxo-4,6-dideoxy-D-glucose (MNXM1101298) + NH4(+) (MNXM729302) = dTDP-4-amino-4,6-dideoxy-alpha-D-glucose (MNXM114266)
Not balanced or not checked.
Compounds:
- dTDP-3-oxo-4,6-dideoxy-D-glucose (MNXM1101298; seedM:cpd08707)
- NH4(+) (MNXM729302; chebi:28938), H4N, charge 1, SMILES [H][N+]([H])([H])[H]
- dTDP-4-amino-4,6-dideoxy-alpha-D-glucose (MNXM114266; chebi:68501), C16H26N3O14P2, charge -1, SMILES CC1=CN([C@H]2C[C@H](O)[C@@H](COP(=O)([O-])OP(=O)([O-])O[C@H]3O[C@H](C)[C@@H]([NH3+])[C@H](O)[C@H]3O)O2)C(=O)NC1=O
EC numbers: 4.3.1.-

The same reaction in each source database:
- ModelSEED rxn14293 (dTDP-4-amino-4,6-dideoxy-D-glucose ammonia-lyase (dTDP-3-oxo-4,6-dideoxy-D-glucose-forming); R08583; dTDP-4-amino-4,6-dideoxy-D-glucose ammonia-lyase(dTDP-3-oxo-4,6-dideoxy-D-glucose-forming)): dTDP-4-amino-4,6-dideoxy-D-glucose = NH3 + dTDP-3-oxo-4,6-dideoxy-D-glucose
